Regulon: NRS1 regulon
Species: Saccharomyces cerevisiae S288C
Database: Gene Ontology annotations (SGD)
Regulator gene: S000004043, Nrs1p

Activated targets (4):
- HCM1 (S000000661), Hcm1p: target of positive regulation of transcription by RNA polymerase II, mutant phenotype, during or as part of cellular response to nitrogen starvation, PMID 35239649
- RNR1 (S000000872), ribonucleotide-diphosphate reductase subunit RNR1: target of positive regulation of transcription by RNA polymerase II, mutant phenotype, during or as part of cellular response to nitrogen starvation, PMID 35239649
- PCL1 (S000005233), Pcl1p: target of positive regulation of transcription by RNA polymerase II, mutant phenotype, during or as part of cellular response to nitrogen starvation, PMID 35239649
- CLN2 (S000006177), cyclin CLN2: target of positive regulation of transcription by RNA polymerase II, mutant phenotype, during or as part of cellular response to nitrogen starvation, PMID 35239649
